NOTCH3 (notch receptor 3)
Homo sapiens, CollecTRI2

Regulator class: candidate transcription cofactor
Content: signed links from curated resources and from text mining of abstracts (ExTRI2); counts in brackets are statements of an increase or a decrease

Activated targets (130):
- ABCA1 (ATP binding cassette subfamily A member 1): ExTRI2; PMID 32657010
- ABCB1 (ATP binding cassette subfamily B member 1): ExTRI2 (2 up, 1 down); PMID 27780727, 20671266
- ABCG1 (ATP binding cassette subfamily G member 1): ExTRI2; PMID 32657010
- ACACA (acetyl-CoA carboxylase alpha): ExTRI2; PMID 32657010
- ACTA1 (actin alpha 1, skeletal muscle): ExTRI2 (2 up, 0 down); PMID 27941324, 29304760
- AKT1 (AKT serine/threonine kinase 1): ExTRI2 (2 up, 1 down); PMID 19816816, 27570480, 37692492
- ALDH1A1 (aldehyde dehydrogenase 1 family member A1): ExTRI2; PMID 27035162
- AMPD2 (adenosine monophosphate deaminase 2): ExTRI2; PMID 32874974
- ANG (angiogenin): ExTRI2; PMID 27287498
- ANGPT1 (angiopoietin 1): ExTRI2 (2 up, 0 down); PMID 28131704, 35931736
- ANGPT2 (angiopoietin 2): ExTRI2 (2 up, 0 down); PMID 20689064
- ARHGEF4 (Rho guanine nucleotide exchange factor 4): ExTRI2; PMID 24244701
- BCL2 (BCL2 apoptosis regulator): ExTRI2 (2 up, 0 down); PMID 26207830, 29069826, 22009689
- BCL2L1 (BCL2 like 1): ExTRI2 (2 up, 0 down); PMID 26207830, 22009689
- BCL2L2 (BCL2 like 2): ExTRI2; PMID 26207830, 29069826
- BGN (biglycan): ExTRI2; PMID 25578324
- CA9 (carbonic anhydrase 9): ExTRI2 (4 up, 0 down); PMID 18060036, 24386511, 25881039, 17158237
- CCAR1 (cell division cycle and apoptosis regulator 1): ExTRI2; PMID 23975424
- CCL2 (C-C motif chemokine ligand 2): ExTRI2; PMID 33244467
- CCNA2 (cyclin A2): ExTRI2 (2 up, 0 down); PMID 24367688
- CCND1 (cyclin D1): ExTRI2 (5 up, 0 down); PMID 19915977, 23924696, 24143218, 34670409, 21743488, 22009689
- CCNE1 (cyclin E1): ExTRI2; PMID 24671051
- CCR2 (C-C motif chemokine receptor 2): ExTRI2; PMID 30381359, 37721423
- CD274 (CD274 molecule): ExTRI2 (4 up, 0 down); PMID 32313717
- CD44 (CD44 molecule (IN blood group)): ExTRI2; PMID 27035162
- CDH2 (cadherin 2): ExTRI2; PMID 25791711
- CDH6 (cadherin 6): ExTRI2; PMID 25870235
- CDK2 (cyclin dependent kinase 2): ExTRI2; PMID 24671051
- CDKN1C (cyclin dependent kinase inhibitor 1C): ExTRI2 (2 up, 1 down); PMID 37153858, 24145721, 22705236
- CFLAR (CASP8 and FADD like apoptosis regulator): ExTRI2; PMID 11925448
- CHUK (component of inhibitor of nuclear factor kappa B kinase complex): ExTRI2; PMID 37153858
- COL4A1 (collagen type IV alpha 1 chain): ExTRI2; PMID 25578324
- COL4A2 (collagen type IV alpha 2 chain): ExTRI2 (2 up, 0 down); PMID 25169943
- CROT (carnitine O-octanoyltransferase): ExTRI2; PMID 32657010
- CSPG4 (chondroitin sulfate proteoglycan 4): ExTRI2; PMID 25791711
- CYGB (cytoglobin): ExTRI2; PMID 29969687
- DCN (decorin): ExTRI2; PMID 25578324
- DCTN6 (dynactin subunit 6): ExTRI2; PMID 26694515
- DDX24 (DEAD-box helicase 24): ExTRI2; PMID 37153858
- DLL1 (delta like canonical Notch ligand 1): ExTRI2; PMID 21742847
- DLL4 (delta like canonical Notch ligand 4): ExTRI2; PMID 34878922
- DUSP1 (dual specificity phosphatase 1): ExTRI2 (2 up, 0 down); PMID 21263446, 23143974, 23055528
- EGFR (epidermal growth factor receptor): ExTRI2; PMID 24143218, 29795369
- ESR1 (estrogen receptor 1): ExTRI2 (4 up, 0 down); PMID 29109797
- FABP7 (fatty acid binding protein 7): ExTRI2; PMID 15879553
- FASN (fatty acid synthase): ExTRI2; PMID 32657010
- FGFR1 (fibroblast growth factor receptor 1): ExTRI2; PMID 18804697
- FLT1 (fms related receptor tyrosine kinase 1): ExTRI2 (2 up, 0 down); PMID 23904188
- FN1 (fibronectin 1): ExTRI2 (2 up, 0 down); PMID 25080992, 29304760
- FOXO1 (forkhead box O1): ExTRI2; PMID 24797362
- FOXP3 (forkhead box P3): ExTRI2 (5 up, 0 down); PMID 21508258, 19461123, 23630352
- FZD7 (frizzled class receptor 7): ExTRI2 (2 up, 0 down); PMID 26847503
- GATA3 (GATA binding protein 3): ExTRI2 (4 up, 0 down); PMID 30100605
- GPX4 (glutathione peroxidase 4): ExTRI2 (3 up, 0 down); PMID 35258176
- GSK3B (glycogen synthase kinase 3 beta): ExTRI2 (7 up, 0 down); PMID 36139447
- GUCY1B1 (guanylate cyclase 1 soluble subunit beta 1): ExTRI2; PMID 24041655
- HBEGF (heparin binding EGF like growth factor): ExTRI2; PMID 25791711
- HES1 (hes family bHLH transcription factor 1): ExTRI2, TRRUST, SIGNOR, Pavlidis2021 (14 up, 5 down); PMID 22117196, 21743488, 11866432, 29161703, 36603788, 21920521, 27570480, 26838758 and 21 more
- HES5 (hes family bHLH transcription factor 5): ExTRI2 (4 up, 1 down); PMID 27570480, 20838375, 16365048, 37254738, 11866432, 29393435, 20801121
- HEY1 (hes related family bHLH transcription factor with YRPW motif 1): ExTRI2, TFactS (6 up, 0 down); PMID 12814948, 14739937, 11486045, 10964718, 11486044, 11971902, 20068176, 23226563 and 8 more
- HEY2 (hes related family bHLH transcription factor with YRPW motif 2): ExTRI2, TFactS (3 up, 0 down); PMID 12814948, 11486045, 11486044, 11971902, 11095750, 11741889, 29069826, 31188489 and 2 more
- ID1 (inhibitor of DNA binding 1): ExTRI2 (2 up, 0 down); PMID 17533181, 14566327
- IFI27 (interferon alpha inducible protein 27): ExTRI2; PMID 23816696
- IL10 (interleukin 10): ExTRI2; PMID 31882173
- JAG1 (jagged canonical Notch ligand 1): ExTRI2 (11 up, 0 down); PMID 25499214, 20953350, 18060036, 27879421, 26838758, 17158237, 25881039, 20651241 and 1 more
- KDM1A (lysine demethylase 1A): ExTRI2; PMID 29259010
- KLF12 (KLF transcription factor 12): ExTRI2; PMID 33552974
- KLF4 (KLF transcription factor 4): ExTRI2; PMID 20671266
- LARS1 (leucyl-tRNA synthetase 1): ExTRI2 (3 up, 0 down); PMID 31755192
- LGR5 (leucine rich repeat containing G protein-coupled receptor 5): ExTRI2; PMID 25625841
- MBTPS1 (membrane bound transcription factor peptidase, site 1): ExTRI2; PMID 25791711
- MIR223 (microRNA 223): ExTRI2 (2 up, 0 down); PMID 38164285, 24727676
- MIR488 (microRNA 488): ExTRI2; PMID 33099573
- MMP2 (matrix metallopeptidase 2): ExTRI2; PMID 27633819, 23468978, 37235496
- MMP28 (matrix metallopeptidase 28): ExTRI2; PMID 30906212
- MMP3 (matrix metallopeptidase 3): ExTRI2; PMID 31467432
- MMP9 (matrix metallopeptidase 9): ExTRI2 (4 up, 1 down); PMID 26487518, 27633819, 27287498, 26876201, 23468978, 31811815
- MSI1 (musashi RNA binding protein 1): ExTRI2; PMID 24525742
- MSX2 (msh homeobox 2): ExTRI2; PMID 19835636
- MTOR (mechanistic target of rapamycin kinase): ExTRI2; PMID 32313717
- MUC5AC (mucin 5AC, oligomeric mucus/gel-forming): ExTRI2 (4 up, 0 down); PMID 35900231, 31922915, 33444514, 22691042
- MXI1 (MAX interactor 1, dimerization protein): ExTRI2; PMID 21912215
- MYC (MYC proto-oncogene, bHLH transcription factor): ExTRI2 (4 up, 0 down); PMID 20614134, 32201213, 20838375, 21743488, 22009689
- MYH11 (myosin heavy chain 11): ExTRI2; PMID 27941324
- MYOCD (myocardin): ExTRI2; PMID 27941324
- NACC1 (nucleus accumbens associated 1): ExTRI2; PMID 20671266
- NANOG (Nanog homeobox): ExTRI2 (2 up, 0 down); PMID 25668819, 20671266
- NET1 (neuroepithelial cell transforming 1): ExTRI2; PMID 37153858
- NFKB1 (nuclear factor kappa B subunit 1): ExTRI2; PMID 22009689
- NGFR (nerve growth factor receptor): ExTRI2; PMID 28165469
- NOTCH1 (notch receptor 1): ExTRI2; PMID 26838758, 24525742
- NR1H3 (nuclear receptor subfamily 1 group H member 3): ExTRI2; PMID 32657010
- NR1H4 (nuclear receptor subfamily 1 group H member 4): ExTRI2; PMID 32657010
- NRARP (NOTCH regulated ankyrin repeat protein): ExTRI2; PMID 20838375, 20960513
- PAX3 (paired box 3): ExTRI2; PMID 24797362
- PBX1 (PBX homeobox 1): ExTRI2; PMID 18974129, 20838375, 32169072
- PHLDB2 (pleckstrin homology like domain family B member 2): ExTRI2; PMID 33452458
- POU5F1 (POU class 5 homeobox 1): ExTRI2 (2 up, 1 down); PMID 23964856, 20671266, 25625841
- PPARA (peroxisome proliferator activated receptor alpha): ExTRI2; PMID 32657010
- PRDX6 (peroxiredoxin 6): ExTRI2 (3 up, 0 down); PMID 35258176
- PRKCQ (protein kinase C theta): ExTRI2 (2 up, 0 down); PMID 18250475, 15592506
- PRKG1 (protein kinase cGMP-dependent 1): ExTRI2; PMID 24041655
- PROM1 (prominin 1): ExTRI2 (2 up, 0 down); PMID 20838375, 28165469
- PSEN2 (presenilin 2): ExTRI2; PMID 37153858
- PTCRA (pre T cell antigen receptor alpha): ExTRI2 (3 up, 0 down); PMID 18032925, 17332745, 14566327
- PTEN (phosphatase and tensin homolog): ExTRI2 (5 up, 0 down); PMID 34006834
- PTHLH (parathyroid hormone like hormone): ExTRI2 (2 up, 0 down); PMID 25080992
- PTX3 (pentraxin 3): ExTRI2; PMID 17533181
- RBMS3 (RNA binding motif single stranded interacting protein 3): ExTRI2; PMID 17332745
- RBPJ (recombination signal binding protein for immunoglobulin kappa J region): ExTRI2; PMID 16107360
- REXO1 (RNA exonuclease 1 homolog): ExTRI2; PMID 20671266
- RHD (Rh blood group D antigen): ExTRI2; PMID 24797362
- RIF1 (replication timing regulatory factor 1): ExTRI2; PMID 20671266
- RUNX2 (RUNX family transcription factor 2): ExTRI2; PMID 36603788
- SALL4 (spalt like transcription factor 4): ExTRI2; PMID 20671266
- SDC2 (syndecan 2): ExTRI2; PMID 22437834
- SKP2 (S-phase kinase associated protein 2): ExTRI2 (2 up, 0 down); PMID 20614134, 26694515
- SNAI1 (snail family transcriptional repressor 1): ExTRI2 (3 up, 0 down); PMID 28004073, 20651241, 23542683
- SNAI2 (snail family transcriptional repressor 2): ExTRI2 (2 up, 0 down); PMID 37563118, 23542683
- SPDEF (SAM pointed domain containing ETS transcription factor): ExTRI2; PMID 33444514
- SREBF1 (sterol regulatory element binding transcription factor 1): ExTRI2; PMID 32657010
- STAT3 (signal transducer and activator of transcription 3): ExTRI2; PMID 37153858
- STAT5A (signal transducer and activator of transcription 5A): ExTRI2 (4 up, 0 down); PMID 38124049
- TAGLN (transgelin): ExTRI2 (2 up, 0 down); PMID 33162798, 26539217
- TGFB1 (transforming growth factor beta 1): ExTRI2 (2 up, 0 down); PMID 25791711, 23918872
- TIMP3 (TIMP metallopeptidase inhibitor 3): ExTRI2; PMID 26648042, 34873483
- TNFSF11 (TNF superfamily member 11): ExTRI2 (5 up, 0 down); PMID 32526405, 33774049, 35390742, 31188489
- VEGFA (vascular endothelial growth factor A): ExTRI2 (3 up, 0 down); PMID 28131704, 27633819, 27287498, 35884426
- VIM (vimentin): ExTRI2 (2 up, 2 down); PMID 34042293, 23918872, 20651241
- WWC1 (WW and C2 domain containing 1): ExTRI2 (2 up, 0 down); PMID 27841855

Repressed targets (51):
- CDKN1A (cyclin dependent kinase inhibitor 1A): ExTRI2 (6 up, 5 down); PMID 20614134, 23610446, 24113128, 22117196, 18757425, 35884426, 37153858
- MAPK1 (mitogen-activated protein kinase 1): ExTRI2; PMID 23542683
- BAX (BCL2 associated X, apoptosis regulator): ExTRI2; PMID 26207830
- IL6 (interleukin 6): ExTRI2 (2 up, 2 down); PMID 25080992, 37158955, 29027990, 29599924
- ZEB1 (zinc finger E-box binding homeobox 1): ExTRI2 (1 up, 1 down); PMID 38164285, 25080992
- SPP1 (secreted phosphoprotein 1): ExTRI2; PMID 26539217
- CASP3 (caspase 3): ExTRI2; PMID 24367688
- DDIT3 (DNA damage inducible transcript 3): ExTRI2; PMID 33071287, 32201213
- FOSL1 (FOS like 1, AP-1 transcription factor subunit): ExTRI2; PMID 27743379
- CDH1 (cadherin 1): ExTRI2 (3 up, 4 down); PMID 26694515, 27633819, 36139447, 28004073, 23918872, 25080992, 23542683
- PDGFRB (platelet derived growth factor receptor beta): ExTRI2 (3 up, 2 down); PMID 18483410, 30332548, 33509954
- MAPK8 (mitogen-activated protein kinase 8): ExTRI2; PMID 27570480
- CASR (calcium sensing receptor): ExTRI2; PMID 26550181
- HES2 (hes family bHLH transcription factor 2): ExTRI2 (1 up, 1 down); PMID 27570480, 21372592
- HEYL (hes related family bHLH transcription factor with YRPW motif like): ExTRI2, SIGNOR (2 up, 1 down); PMID 11044625, 24224126, 37026620, 20614134, 34831437, 25572698, 36854682
- RRBP1 (ribosome binding protein 1): ExTRI2; PMID 11404076
- TCF3 (transcription factor 3): ExTRI2; PMID 14566327
- ATF4 (activating transcription factor 4): ExTRI2; PMID 27879421
- PPARG (peroxisome proliferator activated receptor gamma): ExTRI2; PMID 33021719
- MYH14 (myosin heavy chain 14): ExTRI2; PMID 15987768
- ATCAY (ATCAY kinesin light chain interacting caytaxin): ExTRI2 (1 up, 1 down); PMID 30655747, 31796853
- BDNF (brain derived neurotrophic factor): ExTRI2; PMID 36856106
- ALPL (alkaline phosphatase, biomineralization associated): ExTRI2; PMID 33774049
- PTK2 (protein tyrosine kinase 2): ExTRI2; PMID 26550181
- FOXO3 (forkhead box O3): ExTRI2; PMID 35463301
- BAK1 (BCL2 antagonist/killer 1): ExTRI2; PMID 26207830
- MKI67 (marker of proliferation Ki-67): ExTRI2; PMID 29128180
- NFATC1 (nuclear factor of activated T cells 1): ExTRI2; PMID 27879421
- RHOA (ras homolog family member A): ExTRI2 (1 up, 2 down); PMID 32695015, 18818417
- TIMP2 (TIMP metallopeptidase inhibitor 2): ExTRI2; PMID 26487518
- SMTN (smoothelin): ExTRI2; PMID 15987768
- BID (BH3 interacting domain death agonist): ExTRI2; PMID 26207830
- CACNA1H (calcium voltage-gated channel subunit alpha1 H): ExTRI2; PMID 36555708
- CTNNB1 (catenin beta 1): ExTRI2 (0 up, 2 down); PMID 25668819, 35463301
- APOD (apolipoprotein D): ExTRI2, TRRUST (0 up, 3 down); PMID 21705670
- ESR2 (estrogen receptor 2): ExTRI2; PMID 18804697
- MEF2C (myocyte enhancer factor 2C): ExTRI2 (0 up, 2 down); PMID 23055528
- TP53 (tumor protein p53): ExTRI2 (1 up, 3 down); PMID 19304334, 25431954, 18757425
- CXCR4 (C-X-C motif chemokine receptor 4): ExTRI2 (1 up, 1 down); PMID 28131704, 30038265
- ROCK2 (Rho associated coiled-coil containing protein kinase 2): ExTRI2; PMID 32695015
- CDKN1B (cyclin dependent kinase inhibitor 1B): ExTRI2; PMID 26380809
- TNF (tumor necrosis factor): ExTRI2; PMID 25658374
- ICAM2 (intercellular adhesion molecule 2): ExTRI2; PMID 28131704
- BGLAP (bone gamma-carboxyglutamate protein): ExTRI2; PMID 33774049
- ROCK1 (Rho associated coiled-coil containing protein kinase 1): ExTRI2; PMID 32695015
- HIF1A (hypoxia inducible factor 1 subunit alpha): ExTRI2 (0 up, 2 down); PMID 32695015
- TNFRSF11B (TNF receptor superfamily member 11b): ExTRI2 (1 up, 1 down); PMID 33774049
- MYBL2 (MYB proto-oncogene like 2): ExTRI2 (0 up, 2 down); PMID 36854682
- BCL2L11 (BCL2 like 11): ExTRI2 (1 up, 1 down); PMID 19881544, 26207830
- ICAM1 (intercellular adhesion molecule 1): ExTRI2; PMID 37158955
- ACTA2 (actin alpha 2, smooth muscle): ExTRI2 (1 up, 1 down); PMID 26487518, 29093274, 25539150

Targets with no sign in the literature, given a positive sign by the database's default rules (28):
- ANGPTL4 (angiopoietin like 4): ExTRI2; PMID 32980981
- ASPH (aspartate beta-hydroxylase): TRRUST; PMID 21504125
- C5 (complement C5): ExTRI2; PMID 37043340
- CCND3 (cyclin D3): ExTRI2; PMID 29069826
- CCNG1 (cyclin G1): ExTRI2; PMID 25431954, 30565428
- DTX1 (deltex E3 ubiquitin ligase 1): ExTRI2; PMID 20838375
- EPAS1 (endothelial PAS domain protein 1): ExTRI2; PMID 33154777
- FSCN1 (fascin actin-bundling protein 1): ExTRI2; PMID 33099573
- HES7 (hes family bHLH transcription factor 7): ExTRI2; PMID 23593167
- IKZF1 (IKAROS family zinc finger 1): ExTRI2; PMID 17332745, 18032925
- KCNA5 (potassium voltage-gated channel subfamily A member 5): ExTRI2; PMID 25870235
- KLF7 (KLF transcription factor 7): ExTRI2; PMID 26930448
- MMP7 (matrix metallopeptidase 7): ExTRI2; PMID 30662285
- MUC2 (mucin 2, oligomeric mucus/gel-forming): ExTRI2; PMID 35900231, 22691042
- NEUROG2 (neurogenin 2): ExTRI2; PMID 25100656
- PALLD (palladin, cytoskeletal associated protein): ExTRI2; PMID 32980981
- PRAP1 (proline rich acidic protein 1): ExTRI2; PMID 27633819
- SUSD2 (sushi domain containing 2): ExTRI2; PMID 29305171
- TAL1 (TAL bHLH transcription factor 1, erythroid differentiation factor): ExTRI2; PMID 16368887
- TAS2R63P (taste 2 receptor member 63, pseudogene): ExTRI2; PMID 29069826
- THY1 (Thy-1 cell surface antigen): ExTRI2; PMID 32499639
- TLE2 (TLE family member 2, transcriptional corepressor): ExTRI2; PMID 18804697
- TRBV20OR9-2 (T cell receptor beta variable 20/OR9-2 (non-functional)): ExTRI2; PMID 17332745
- TUBB3 (tubulin beta 3 class III): ExTRI2; PMID 38115797
- TUG1 (taurine up-regulated 1): ExTRI2; PMID 32468036
- VTN (vitronectin): ExTRI2; PMID 26648042
- WNT5B (Wnt family member 5B): ExTRI2; PMID 37971882
- ZNF146 (zinc finger protein 146): ExTRI2; PMID 34790400
